MNXR152879: MNXR81564

Reaction: adenosylcob(III)alamin [side 1] + H(+) [side 1] + ADP [side 1] + phosphate [side 1] = adenosylcob(III)alamin [side 2] + ATP [side 1] + H2O [side 1]
Mass and charge balanced. Transport between compartments.
EC numbers: 3.6.3.33 (Transferred entry: 7.6.2.8)

The same reaction in each source database:
- BiGG ADOCBLabc (MNXR81564): Adenosylcobalamin [cytosol] + ADP C10H12N5O10P2 [cytosol] + H+ [cytosol] + Phosphate [cytosol] = ATP C10H12N5O13P3 [cytosol] + H2O H2O [cytosol] + Adenosylcobalamin [extracellular]
- BiGG ADOCBLabcpp (Adenosylcobalamin transport via ABC system (periplasm)): Adenosylcobalamin [cytosol] + ADP C10H12N5O10P2 [cytosol] + H+ [cytosol] + Phosphate [cytosol] = ATP C10H12N5O13P3 [cytosol] + H2O H2O [cytosol] + Adenosylcobalamin [periplasm]
- ModelSEED rxn08070 (Adenosylcobalamin transport via ABC system (periplasm); ADOCBLabcpp; ATP phosphohydrolase (vitamin B12-importing); Adenosylcobalamin transport via ABC system; vitamin B12-transporting ATPase): H2O [inside] + ATP [inside] + Calomide [outside] = ADP [inside] + Phosphate [inside] + H+ [inside] + Calomide [inside]
- ModelSEED rxn18671 (ATP phosphohydrolase (vitamin B12-importing); 3.6.3.33-RXN.ce.metaexp.ADENOSYLCOBALAMIN_ADENOSYLCOBALAMIN; Adenosylcobalamin transport via ABC system; vitamin B12-transporting ATPase): H2O [inside] + ATP [inside] + Calomide [outside] = ADP [inside] + Phosphate [inside] + H+ [inside] + Calomide [inside]
